Pimeloyl-CoA biosynthesis in Alkalihalophilus pseudofirmus (strain ATCC BAA-2126 / JCM 17055 / OF4) (Bacillus pseudofirmus)

Class: Metabolic intermediate metabolism

Sub-pathway: pimeloyl-CoA from pimelate
Step 1 of 1: 6-carboxyhexanoate--CoA ligase, gene bioW (BpOF4_16065), UniProt D3G0V0, EC 6.2.1.14
  heptanedioate + ATP + CoA = 6-carboxyhexanoyl-CoA + AMP + diphosphate [RHEA:14781]
  Cofactors: Mg(2+)
  Evidence for the pathway: by sequence model
